Pathway figure: Disruption of aminergic signalling reveals novel compounds with distinct inhibitory effects on mosquito reproduction, locomotor function and survival
Paper: Disruption of aminergic signalling reveals novel compounds with distinct inhibitory effects on mosquito reproduction, locomotor function and survival. Silke Fuchs, et al. Sci Rep. 2014;4:5526. PMC4078307, F1
Possible Homo sapiens genes, matched automatically to the figure's text: TH, DDC, DBH, PNMT

Caption: DBH- dopamine β- hydroxylase, DDC- Dopa decarboxylase, PNMT- phenyl ethanolamine-N-methyltransferase, PO- phenoloxidase, TDC- tyrosine decarboxylase, TBH- tyramine beta hydroxylase, TPH- tryptophan hydroxylase. The green and blue squares mark the metabolic reactions specific for either invertebrates or vertebrates respectively. The dotted arrow represents a salvage pathway which might exist. Its physiological relevance is unknown.
